PathWhiz transport with no transporter recorded (Bos taurus)

PC(20:3(8Z,11Z,14Z)/22:1(13Z)): Endoplasmic Reticulum Membrane <=> Mitochondrial membrane
PE(20:3(8Z,11Z,14Z)/22:2(13Z,16Z)): Mitochondrial Inner Membrane => Mitochondrial membrane
PE(20:3(8Z,11Z,14Z)/22:2(13Z,16Z)): Endoplasmic Reticulum Membrane => Mitochondrial membrane
PC(20:3(8Z,11Z,14Z)/22:2(13Z,16Z)): Endoplasmic Reticulum Membrane <=> Mitochondrial membrane
PE(20:3(8Z,11Z,14Z)/22:4(7Z,10Z,13Z,16Z)): Mitochondrial Inner Membrane => Mitochondrial membrane
PE(20:3(8Z,11Z,14Z)/22:4(7Z,10Z,13Z,16Z)): Endoplasmic Reticulum Membrane => Mitochondrial membrane
PC(20:3(8Z,11Z,14Z)/22:4(7Z,10Z,13Z,16Z)): Endoplasmic Reticulum Membrane <=> Mitochondrial membrane
PE(20:3(8Z,11Z,14Z)/22:5(4Z,7Z,10Z,13Z,16Z)): Mitochondrial Inner Membrane => Mitochondrial membrane
PE(20:3(8Z,11Z,14Z)/22:5(4Z,7Z,10Z,13Z,16Z)): Endoplasmic Reticulum Membrane => Mitochondrial membrane
PC(20:3(8Z,11Z,14Z)/22:5(4Z,7Z,10Z,13Z,16Z)): Endoplasmic Reticulum Membrane <=> Mitochondrial membrane
PE(20:3(8Z,11Z,14Z)/22:5(7Z,10Z,13Z,16Z,19Z)): Mitochondrial Inner Membrane => Mitochondrial membrane
PE(20:3(8Z,11Z,14Z)/22:5(7Z,10Z,13Z,16Z,19Z)): Endoplasmic Reticulum Membrane => Mitochondrial membrane
PC(20:3(8Z,11Z,14Z)/22:5(7Z,10Z,13Z,16Z,19Z)): Endoplasmic Reticulum Membrane <=> Mitochondrial membrane
PE(20:3(8Z,11Z,14Z)/22:6(4Z,7Z,10Z,13Z,16Z,19Z)): Mitochondrial Inner Membrane => Mitochondrial membrane
PE(20:3(8Z,11Z,14Z)/22:6(4Z,7Z,10Z,13Z,16Z,19Z)): Endoplasmic Reticulum Membrane => Mitochondrial membrane
PC(20:3(8Z,11Z,14Z)/22:6(4Z,7Z,10Z,13Z,16Z,19Z)): Endoplasmic Reticulum Membrane <=> Mitochondrial membrane
PE(20:3(8Z,11Z,14Z)/24:0): Mitochondrial Inner Membrane => Mitochondrial membrane
PE(20:3(8Z,11Z,14Z)/24:0): Endoplasmic Reticulum Membrane => Mitochondrial membrane
PC(20:3(8Z,11Z,14Z)/24:0): Endoplasmic Reticulum Membrane <=> Mitochondrial membrane
PE(20:3(8Z,11Z,14Z)/24:1(15Z)): Mitochondrial Inner Membrane => Mitochondrial membrane
PE(20:3(8Z,11Z,14Z)/24:1(15Z)): Endoplasmic Reticulum Membrane => Mitochondrial membrane
PC(20:3(8Z,11Z,14Z)/24:1(15Z)): Endoplasmic Reticulum Membrane <=> Mitochondrial membrane
PE(20:4(5Z,8Z,11Z,14Z)/20:4(5Z,8Z,11Z,14Z)): Mitochondrial Inner Membrane => Mitochondrial membrane
PE(20:4(5Z,8Z,11Z,14Z)/20:4(5Z,8Z,11Z,14Z)): Endoplasmic Reticulum Membrane => Mitochondrial membrane
PC(20:4(5Z,8Z,11Z,14Z)/20:4(5Z,8Z,11Z,14Z)): Endoplasmic Reticulum Membrane <=> Mitochondrial membrane
PE(20:4(5Z,8Z,11Z,14Z)/20:4(8Z,11Z,14Z,17Z)): Mitochondrial Inner Membrane => Mitochondrial membrane
PE(20:4(5Z,8Z,11Z,14Z)/20:4(8Z,11Z,14Z,17Z)): Endoplasmic Reticulum Membrane => Mitochondrial membrane
PC(20:4(5Z,8Z,11Z,14Z)/20:4(8Z,11Z,14Z,17Z)): Endoplasmic Reticulum Membrane <=> Mitochondrial membrane
PE(20:4(5Z,8Z,11Z,14Z)/20:5(5Z,8Z,11Z,14Z,17Z)): Mitochondrial Inner Membrane => Mitochondrial membrane
PE(20:4(5Z,8Z,11Z,14Z)/20:5(5Z,8Z,11Z,14Z,17Z)): Endoplasmic Reticulum Membrane => Mitochondrial membrane
PC(20:4(5Z,8Z,11Z,14Z)/20:5(5Z,8Z,11Z,14Z,17Z)): Endoplasmic Reticulum Membrane <=> Mitochondrial membrane
PE(20:4(5Z,8Z,11Z,14Z)/22:0): Mitochondrial Inner Membrane => Mitochondrial membrane
PE(20:4(5Z,8Z,11Z,14Z)/22:0): Endoplasmic Reticulum Membrane => Mitochondrial membrane
PC(20:4(5Z,8Z,11Z,14Z)/22:0): Endoplasmic Reticulum Membrane <=> Mitochondrial membrane
PE(20:4(5Z,8Z,11Z,14Z)/22:1(13Z)): Mitochondrial Inner Membrane => Mitochondrial membrane
PE(20:4(5Z,8Z,11Z,14Z)/22:1(13Z)): Endoplasmic Reticulum Membrane => Mitochondrial membrane
PC(20:4(5Z,8Z,11Z,14Z)/22:1(13Z)): Endoplasmic Reticulum Membrane <=> Mitochondrial membrane
PE(20:4(5Z,8Z,11Z,14Z)/22:2(13Z,16Z)): Mitochondrial Inner Membrane => Mitochondrial membrane
PE(20:4(5Z,8Z,11Z,14Z)/22:2(13Z,16Z)): Endoplasmic Reticulum Membrane => Mitochondrial membrane
PC(20:4(5Z,8Z,11Z,14Z)/22:2(13Z,16Z)): Endoplasmic Reticulum Membrane <=> Mitochondrial membrane
PE(20:4(5Z,8Z,11Z,14Z)/22:4(7Z,10Z,13Z,16Z)): Mitochondrial Inner Membrane => Mitochondrial membrane
PE(20:4(5Z,8Z,11Z,14Z)/22:4(7Z,10Z,13Z,16Z)): Endoplasmic Reticulum Membrane => Mitochondrial membrane
PC(20:4(5Z,8Z,11Z,14Z)/22:4(7Z,10Z,13Z,16Z)): Endoplasmic Reticulum Membrane <=> Mitochondrial membrane
PE(20:4(5Z,8Z,11Z,14Z)/22:5(4Z,7Z,10Z,13Z,16Z)): Mitochondrial Inner Membrane => Mitochondrial membrane
PE(20:4(5Z,8Z,11Z,14Z)/22:5(4Z,7Z,10Z,13Z,16Z)): Endoplasmic Reticulum Membrane => Mitochondrial membrane
PC(20:4(5Z,8Z,11Z,14Z)/22:5(4Z,7Z,10Z,13Z,16Z)): Endoplasmic Reticulum Membrane <=> Mitochondrial membrane
PE(20:4(5Z,8Z,11Z,14Z)/22:5(7Z,10Z,13Z,16Z,19Z)): Mitochondrial Inner Membrane => Mitochondrial membrane
PE(20:4(5Z,8Z,11Z,14Z)/22:5(7Z,10Z,13Z,16Z,19Z)): Endoplasmic Reticulum Membrane => Mitochondrial membrane
PC(20:4(5Z,8Z,11Z,14Z)/22:5(7Z,10Z,13Z,16Z,19Z)): Endoplasmic Reticulum Membrane <=> Mitochondrial membrane
PE(20:4(5Z,8Z,11Z,14Z)/22:6(4Z,7Z,10Z,13Z,16Z,19Z)): Mitochondrial Inner Membrane => Mitochondrial membrane
PE(20:4(5Z,8Z,11Z,14Z)/22:6(4Z,7Z,10Z,13Z,16Z,19Z)): Endoplasmic Reticulum Membrane => Mitochondrial membrane
PC(20:4(5Z,8Z,11Z,14Z)/22:6(4Z,7Z,10Z,13Z,16Z,19Z)): Endoplasmic Reticulum Membrane <=> Mitochondrial membrane
PE(20:4(5Z,8Z,11Z,14Z)/24:0): Mitochondrial Inner Membrane => Mitochondrial membrane
PE(20:4(5Z,8Z,11Z,14Z)/24:0): Endoplasmic Reticulum Membrane => Mitochondrial membrane
PC(20:4(5Z,8Z,11Z,14Z)/24:0): Endoplasmic Reticulum Membrane <=> Mitochondrial membrane
PE(20:4(5Z,8Z,11Z,14Z)/24:1(15Z)): Mitochondrial Inner Membrane => Mitochondrial membrane
PE(20:4(5Z,8Z,11Z,14Z)/24:1(15Z)): Endoplasmic Reticulum Membrane => Mitochondrial membrane
PC(20:4(5Z,8Z,11Z,14Z)/24:1(15Z)): Endoplasmic Reticulum Membrane <=> Mitochondrial membrane
PE(20:4(8Z,11Z,14Z,17Z)/20:4(8Z,11Z,14Z,17Z)): Mitochondrial Inner Membrane => Mitochondrial membrane
PE(20:4(8Z,11Z,14Z,17Z)/20:4(8Z,11Z,14Z,17Z)): Endoplasmic Reticulum Membrane => Mitochondrial membrane
PC(20:4(8Z,11Z,14Z,17Z)/20:4(8Z,11Z,14Z,17Z)): Endoplasmic Reticulum Membrane <=> Mitochondrial membrane
PE(20:4(8Z,11Z,14Z,17Z)/20:5(5Z,8Z,11Z,14Z,17Z)): Mitochondrial Inner Membrane => Mitochondrial membrane
PE(20:4(8Z,11Z,14Z,17Z)/20:5(5Z,8Z,11Z,14Z,17Z)): Endoplasmic Reticulum Membrane => Mitochondrial membrane
PC(20:4(8Z,11Z,14Z,17Z)/20:5(5Z,8Z,11Z,14Z,17Z)): Endoplasmic Reticulum Membrane <=> Mitochondrial membrane
PE(20:4(8Z,11Z,14Z,17Z)/22:0): Mitochondrial Inner Membrane => Mitochondrial membrane
PE(20:4(8Z,11Z,14Z,17Z)/22:0): Endoplasmic Reticulum Membrane => Mitochondrial membrane
PC(20:4(8Z,11Z,14Z,17Z)/22:0): Endoplasmic Reticulum Membrane <=> Mitochondrial membrane
PE(20:4(8Z,11Z,14Z,17Z)/22:1(13Z)): Mitochondrial Inner Membrane => Mitochondrial membrane
PE(20:4(8Z,11Z,14Z,17Z)/22:1(13Z)): Endoplasmic Reticulum Membrane => Mitochondrial membrane
PC(20:4(8Z,11Z,14Z,17Z)/22:1(13Z)): Endoplasmic Reticulum Membrane <=> Mitochondrial membrane
PE(20:4(8Z,11Z,14Z,17Z)/22:2(13Z,16Z)): Mitochondrial Inner Membrane => Mitochondrial membrane
PE(20:4(8Z,11Z,14Z,17Z)/22:2(13Z,16Z)): Endoplasmic Reticulum Membrane => Mitochondrial membrane
PC(20:4(8Z,11Z,14Z,17Z)/22:2(13Z,16Z)): Endoplasmic Reticulum Membrane <=> Mitochondrial membrane
PE(20:4(8Z,11Z,14Z,17Z)/22:4(7Z,10Z,13Z,16Z)): Mitochondrial Inner Membrane => Mitochondrial membrane
PE(20:4(8Z,11Z,14Z,17Z)/22:4(7Z,10Z,13Z,16Z)): Endoplasmic Reticulum Membrane => Mitochondrial membrane
PC(20:4(8Z,11Z,14Z,17Z)/22:4(7Z,10Z,13Z,16Z)): Endoplasmic Reticulum Membrane <=> Mitochondrial membrane
PE(20:4(8Z,11Z,14Z,17Z)/22:5(4Z,7Z,10Z,13Z,16Z)): Mitochondrial Inner Membrane => Mitochondrial membrane
PE(20:4(8Z,11Z,14Z,17Z)/22:5(4Z,7Z,10Z,13Z,16Z)): Endoplasmic Reticulum Membrane => Mitochondrial membrane
PC(20:4(8Z,11Z,14Z,17Z)/22:5(4Z,7Z,10Z,13Z,16Z)): Endoplasmic Reticulum Membrane <=> Mitochondrial membrane
PE(20:4(8Z,11Z,14Z,17Z)/22:5(7Z,10Z,13Z,16Z,19Z)): Mitochondrial Inner Membrane => Mitochondrial membrane
PE(20:4(8Z,11Z,14Z,17Z)/22:5(7Z,10Z,13Z,16Z,19Z)): Endoplasmic Reticulum Membrane => Mitochondrial membrane
PC(20:4(8Z,11Z,14Z,17Z)/22:5(7Z,10Z,13Z,16Z,19Z)): Endoplasmic Reticulum Membrane <=> Mitochondrial membrane
PE(20:4(8Z,11Z,14Z,17Z)/22:6(4Z,7Z,10Z,13Z,16Z,19Z)): Mitochondrial Inner Membrane => Mitochondrial membrane
PE(20:4(8Z,11Z,14Z,17Z)/22:6(4Z,7Z,10Z,13Z,16Z,19Z)): Endoplasmic Reticulum Membrane => Mitochondrial membrane
PC(20:4(8Z,11Z,14Z,17Z)/22:6(4Z,7Z,10Z,13Z,16Z,19Z)): Endoplasmic Reticulum Membrane <=> Mitochondrial membrane
PE(20:4(8Z,11Z,14Z,17Z)/24:0): Mitochondrial Inner Membrane => Mitochondrial membrane
PE(20:4(8Z,11Z,14Z,17Z)/24:0): Endoplasmic Reticulum Membrane => Mitochondrial membrane
PC(20:4(8Z,11Z,14Z,17Z)/24:0): Endoplasmic Reticulum Membrane <=> Mitochondrial membrane
PE(20:4(8Z,11Z,14Z,17Z)/24:1(15Z)): Mitochondrial Inner Membrane => Mitochondrial membrane
PE(20:4(8Z,11Z,14Z,17Z)/24:1(15Z)): Endoplasmic Reticulum Membrane => Mitochondrial membrane